Causal activity model. Organism: Homo sapiens.

1. mannan endo-1,6-alpha-mannosidase activity, enabled by MAN2B2 [PMID 16115860]
   occurs in: lysosomal lumen [PMID 16115860]
   part of: oligosaccharide catabolic process [PMID 16115860]

Gene products: MAN2B2

Model: MAN2B2 (HGNC:29623)